Candidate Homo sapiens genes, from OCR of the figure and alias matching: TNF, TRAF2, BID, TRADD, FADD, CD40

Paper: PMC3484588
Pathway figure: Cellular affects of TNFA.Tumour Necrosis Factor alpha (TNFA) is produced by macrophages, lymphocytes, fibroblasts and keratinocyte
